Organism: Homo sapiens

Regulation collected from pathway and interaction resources:
1. IL6ST (Interleukin-6 receptor subunit beta) acts on [this gene product] [Cellinker; PMID 32589946]

Intercellular roles and location: adhesion, cell adhesion, cell surface, intracellular, plasma membrane, plasma membrane transmembrane, transmembrane, transmembrane predicted

Target: VSIG10
Identifier: Q8N0Z9
Protein name: V-set and immunoglobulin domain-containing protein 10